MNXR97837: D lactate dehydrogenase cytosolicmitochondrial

Reaction: (R)-lactate (MNXM1371362) [side 1] + 2 Ferricytochrome c (MNXM731967) [side 2] = pyruvate (MNXM23) [side 1] + 2 Ferrocytochrome (MNXM5750) [side 2]
Not balanced or not checked. Transport between compartments.
Compounds:
- (R)-lactate (MNXM1371362; chebi:16004), C3H5O3, charge -1, SMILES C[C@@H](O)C(=O)[O-]
- Ferricytochrome c (MNXM731967; biggM:ficytc)
- pyruvate (MNXM23; chebi:15361), C3H3O3, charge -1, SMILES CC(=O)C(=O)[O-]
- Ferrocytochrome (MNXM5750; hmdb:HMDB0012947), C33H32FeN4O4, charge 2, SMILES C=CC1=C2C=C3C(C)=C(C)C4=[N+]3[Fe]35N6C(=C4)C(C)=C(CCC(=O)O)C6=CC4=[N+]3C(=CC(=C1C)N25)C(C)=C4CCC(=O)O

The same reaction in each source database:
- BiGG D_LACDcm (D lactate dehydrogenase cytosolicmitochondrial): Pyruvate [cytosol] + 2 Ferrocytochrome c C42H53FeN8O6S2 [mitochondrion] = D-Lactate [cytosol] + 2 Ferricytochrome c C42H52FeN8O6S2 [mitochondrion]
